EPAS1 (endothelial PAS domain protein 1)
Signalling relations curated in SPIKE. Organism: Homo sapiens.

- Member of: EPAS1/ARNT (complex); HIF alpha (family)
- Interacts with: SMAD3 (IP) [PMID 15231748, 16189514]; IKBKG [PMID 15653678]; EGLN1 [PMID 12788921]; EGLN2 [PMID 12788921]; BMAL2 (Y2H) [PMID 11018023]; VHL [PMID 10353251, 17967880]; CREBBP [PMID 8917528]; ARNT [PMID 9079689]; EGLN3 [PMID 12788921]; EP300 (Y2H) [PMID 8917528, 17145710]; APC (Y2H) [PMID 20936779]; PSMC3 [PMID 14556007]; BBS1 (Y2H) [PMID 18000879]; INTS6 (Y2H) [PMID 17324924]; ELK1 [PMID 16740701]; PDK1 [PMID 17024177]; HIF1AN [PMID 12080085]; SP1 (IP) [PMID 17024177]; MEF2C (Y2H) [PMID 20936779]; BMAL1 (Y2H) [PMID 9576906, 11018023]